Hoxb3 (MGI:MGI:96184)
Organism: Mus musculus
Type: Gene Ontology causal activity model

Annotated activities:
- Hoxb3 has RNA polymerase II cis-regulatory region sequence-specific DNA binding [PMID 21320481]
- Hoxb3 acts causally upstream of or within cartilage development (results in development of thyroid cartilage) [PMID 9441667]
- Hoxb3 acts causally upstream of or within thyroid gland development (results in development of thyroid gland lobe) [PMID 9520319]
- Hoxb3 acts causally upstream of or within glossopharyngeal nerve morphogenesis [PMID 9441667]
- Hoxb3 acts causally upstream of or within cartilage development (results in development of cricoid cartilage) [PMID 9441667]
- Hoxb3 acts causally upstream of or within rhombomere development [PMID 21320481]
- Hoxb3 acts causally upstream of or within anterior/posterior pattern specification (occurs in vertebral column) [PMID 10885747]
- Hoxb3 acts causally upstream of or within definitive hemopoiesis (occurs in bone marrow) [PMID 17761289]
- Hoxb3 acts causally upstream of or within face development [PMID 21320481]
- Hoxb3 acts causally upstream of or within embryonic skeletal system morphogenesis [PMID 10885747]
- Hoxb3 acts causally upstream of or within hematopoietic progenitor cell differentiation [PMID 24029230]
- Hoxb3 acts causally upstream of or within regulation of neurogenesis [PMID 21320481]
- Hoxb3 acts causally upstream of or within anterior/posterior pattern specification (occurs in cervical vertebra) [PMID 9441667]
- Hoxb3 acts causally upstream of or within negative regulation of transcription by RNA polymerase II (input Hoxb1) [PMID 21320481]
- Hoxb3 acts causally upstream of or within cartilage development (results in development of hyoid) [PMID 9441667]